MNXR180775: glycerol-3-phosphate acyltransferase ((9Z)-C18:1)

Reaction: 1-octadec-9-enoyl-sn-glycerol 3-phosphate + ACP = Cis-octadec-9-enoyl-[acyl-carrier protein] ((9Z)-n-C18:1) + sn-glycerol 3-phosphate
Not balanced or not checked.

The same reaction in each source database:
- ModelSEED rxn34962 (glycerol-3-phosphate acyltransferase ((9Z)-C18:1); R_G3PAT1819Zh): Glycerol-3-phosphate + cis-octadec-9-enoyl-[acyl-carrier protein] ((9Z)-n-C18:1) = ACP + 1-octadec-9-enoyl-sn-glycerol 3-phosphate
